Pathway figure: Association between expression of cell cycle proteins in NETs according to pathway
Paper: Cell Cycle Protein Expression in Neuroendocrine Tumors: Association of CDK4/CDK6, CCND1, and Phospho-RB1 With Proliferative Index. Yan Shi, et al. Pancreas. ;46(10):1347-1353. PMC5645256, F2
Candidate Homo sapiens genes, from OCR of the figure and alias matching: CDKN1A, CDKN2A, CDKN1B, CCNE1, CDK6, CDK4, CCND1, CDK2

Caption: Association between expression of cell cycle proteins in NETs according to pathway. Raw immunoreactivity scores were used for correlation analysis. CCND1 expression was positively correlated with expression of CDK4 (R = 0.12, P = 0.05) and phospho-RB1 (R = 0.21, P = 0.0007). CDK6 expression was positively correlated with expression of CDK4 (R = 0.26, P < 0.0001). NETs indicates neuroendocrine tumors; P, phosphorylated.
